Organism: Pectobacterium carotovorum subsp. carotovorum (strain PC1)

Member: Glycogen synthase, gene glgA (PC1_3934), UniProt C6DH76, EC 2.4.1.21
  [(1->4)-alpha-D-glucosyl](n) + ADP-alpha-D-glucose = [(1->4)-alpha-D-glucosyl](n+1) + ADP + H(+) [RHEA:18189]
  Evidence for the pathway: by sequence model
Member: Glucose-1-phosphate adenylyltransferase, gene glgC (PC1_3935), UniProt C6DH77, EC 2.7.7.27
  alpha-D-glucose 1-phosphate + ATP + H(+) = ADP-alpha-D-glucose + diphosphate [RHEA:12120]
  Function: Involved in the biosynthesis of ADP-glucose, a building block required for the elongation reactions to produce glycogen. Catalyzes the reaction between ATP and alpha-D-glucose 1-phosphate (G1P) to produce pyrophosphate and ADP-Glc.
  Evidence for the pathway: by sequence model

Pathway: glycogen biosynthesis (glycan biosynthesis) in Pectobacterium carotovorum subsp. carotovorum (strain PC1).
